GTP-binding protein 2 (gene GTPBP2, UniProt Q9BX10, HMDBP08439, locus 6p21)

Organism: Homo sapiens
Location: Cytoplasmic
General function: Involved in GTPase activity
Domains: GTP_EFTU (PF00009)

Associated metabolites
Guanosine triphosphate

Gene Ontology
Function: nucleotide binding; gtpase activity; gtp binding; guanyl ribonucleotide binding; guanyl nucleotide binding; nucleoside-triphosphatase activity; purine nucleotide binding; binding; hydrolase activity, acting on acid anhydrides, in phosphorus-containing anhydrides; catalytic activity; hydrolase activity; hydrolase activity, acting on acid anhydrides; pyrophosphatase activity

References
PMID 14574404, PMID 14702039, PMID 15489334, PMID 17974005, PMID 11054535, PMID 10833435